ABH and Lewis epitopes biosynthesis from type 2 precursor disaccharide (MetaCyc pathway)

14 reactions in ModelSEED biochemistry, ordered through shared intermediates.

1. UDP-galactose + CPD-8595 <=> UDP + H+ + B-D-Gal-14-B-D-NAcGln-Glglycopeptides
  UDP-galactose-glycoprotein galactosyltransferase, rxn17594; EC 2.4.1.38
2. CMP-N-acetylneuraminate + B-D-Gal-14-B-D-NAcGln-Glglycopeptides <=> CMP + alpha-N-Acetylneuraminyl-2,3-beta-D-galactosyl-1,4-N-acetyl-D- glucosaminyl-glycoprotein
  CMP-N-acetylneuraminate:beta-D-galactosyl-(1->4)-N-acetyl-D-glucosaminyl-glycoprotein alpha-(2->3)-N-acetylneuraminyltransferase, rxn17635; EC 2.4.99.6
3. alpha-N-Acetylneuraminyl-2,3-beta-D-galactosyl-1,4-N-acetyl-D- glucosaminyl-glycoprotein + GDP-beta-L-fucose <=> GDP + H+ + sLex-Antigen
  unnamed reaction, rxn47066
4. 3-phosphoadenylylsulfate + sLex-Antigen <=> Adenosine 3-5-bisphosphate + H+
  unnamed reaction, rxn45541
5. N-Acetyl-beta-D-glucosaminyl-glycopeptide + UDP-D-galactopyranose <=> UDP + H+ + beta-D-Galactosyl-1,4-N-acetyl-D-glucosaminyl-glycoprotein
  unnamed reaction, rxn41752; EC 2.4.1.38
6. CMP-N-acetylneuraminate + beta-D-Galactosyl-1,4-N-acetyl-D-glucosaminyl-glycoprotein <=> CMP + H+ + alpha-N-Acetylneuraminyl-2,3-beta-D-galactosyl-1,4-N-acetyl-D- glucosaminyl-glycoprotein
  CMP-N-acetylneuraminate:beta-D-galactosyl-1,4-N-acetyl-D-glucosaminyl-glycoprotein alpha-2,3-N-acetylneuraminyltransferase, rxn03151; EC 2.4.99.6
7. B-D-Gal-14-B-D-NAcGln-Glglycopeptides + GUANOSINE_DIPHOSPHATE_FUCOSE <=> GDP + H+ + CPD-8594
  plasma alpha-3-fucosyltransferase, rxn19749; EC 2.4.1.152
8. UDP-D-galactopyranose + Type-2-H-Antigen <=> UDP + H+ + Type-2-B-antigen
  unnamed reaction, rxn43389
9. GDP-beta-L-fucose + Type-2-B-antigen <=> GDP + H+ + Antigen-BLey
  unnamed reaction, rxn47094
10. GDP-beta-L-fucose + Type-2-H-Antigen <=> GDP + H+ + Antigen-Ley
  unnamed reaction, rxn43416
11. beta-D-Galactosyl-1,4-N-acetyl-D-glucosaminyl-glycoprotein + GDP-beta-L-fucose <=> GDP + H+ + CPD-8594
  unnamed reaction, rxn45912
12. UDP-GalNAc + Type-2-H-Antigen <=> UDP + H+ + Type-2-A-antigen
  unnamed reaction, rxn46855
13. GDP-beta-L-fucose + Type-2-A-antigen <=> GDP + H+ + Antigen-ALey
  unnamed reaction, rxn47919
14. beta-D-Galactosyl-1,4-N-acetyl-D-glucosaminyl-glycoprotein + GDP-beta-L-fucose <=> GDP + H+ + Type-2-H-Antigen
  unnamed reaction, rxn47478

Classes: Protein Glycosylation; Protein Modification; Glycan Biosynthesis; Macromolecule Modification; Glycan Pathways; Carbohydrate Biosynthesis